Caption: Biosynthetic pathway of 5-HT and its derivatives in nature. TDC, L-tryptophan decarboxylase; T5H, tryptamin-5-hydroxylase; TPH, tryptophan hydroxylase; bTPH (Luz15), bacterial tryptophan hydroxylase; 5-OHTDC, 5-hydroxytryptophan decarboxylase; SNAT, serotonin N-acetyltransferase; ASMT/COMT, N-acetylserotonin methyltransferase
Paper: Metabolic engineering of Streptomyces albulus for de novo serotonin production. Yuan Zhang, et al. Microb Cell Fact. 2026;25(NA). PMC13141384, F1
Pathway figure: Biosynthetic pathway of 5-HT and its derivatives in nature
